Naloxone
Canis lupus familiaris, Comparative Toxicogenomics Database, MeSH D009270

Naloxone results in increased expression of protein:
- POMC (PMID 8277081)

Effects on cell and tissue processes:
- Naloxone results in increased cardiac muscle contraction, in Heart (PMID 8277081)
- [Naloxone co-treated with Alfentanil] results in increased regulation of blood pressure, in Cardiovascular System (PMID 9037435)
- [Naloxone co-treated with Fentanyl] results in increased regulation of blood pressure, in Cardiovascular System (PMID 9037435)
- Naloxone inhibits the reaction [Enkephalin, Leucine results in increased regulation of blood pressure], in Cardiovascular System (PMID 6295713)
- Naloxone results in decreased regulation of blood pressure, in Lung, Arteries (PMID 6331231)
- Naloxone results in increased regulation of blood pressure, in Arteries (PMID 3594733, 6709151, 7369508)
- Naloxone results in increased regulation of blood pressure, in Aorta (PMID 8277081)
- [Naloxone co-treated with Alfentanil] results in increased regulation of heart rate, in Heart (PMID 9037435)
- [Naloxone co-treated with Fentanyl] results in increased regulation of heart rate, in Heart (PMID 9037435)
- Naloxone inhibits the reaction [Enkephalin, Leucine results in increased regulation of heart rate], in Cardiovascular System (PMID 6295713)
- Naloxone results in increased regulation of heart rate, in Heart (PMID 8277081)
- Naloxone promotes the reaction [Pentobarbital results in increased vasoconstriction], in Blood Vessels (PMID 6709151)
- Naloxone results in decreased vasoconstriction, in Lung, Arteries (PMID 6331231)
- Naloxone results in increased vasoconstriction, in Blood Vessels (PMID 6709151)
